HEYL: innate immunity interactions
Curated in InnateDB. Organism: Homo sapiens.

APP interacts with HEYL (physical association). protein array, PMID 21832049